Pathway: pentose phosphate pathway
Organism: Coxiella burnetii (strain CbuG_Q212) (Coxiella burnetii (strain Q212))

Class: Carbohydrate degradation

Sub-pathway: D-ribose 5-phosphate from D-ribulose 5-phosphate (non-oxidative stage)
Step 1 of 1: Ribose-5-phosphate isomerase A, gene rpiA (CbuG_0294), UniProt B6J3K5, EC 5.3.1.6
  aldehydo-D-ribose 5-phosphate = D-ribulose 5-phosphate [RHEA:14657]
  Evidence for the pathway: by sequence model
